Organism: Homo sapiens
Source: CORUM
Cell line: HEK 293T cells
Purification: coimmunoprecipitation
Reference: PMID 23820376

Subunits (3):
- CSF3R (colony stimulating factor 3 receptor): Granulocyte colony-stimulating factor receptor
- FBXW7 (F-box and WD repeat domain containing 7): F-box/WD repeat-containing protein 7
- GSK3B (glycogen synthase kinase 3 beta): Glycogen synthase kinase-3 beta

Complex: CSF3R-FBXW7-GSK3B complex
Fbw7 in cooperation with GSK3B negatively modulates G-CSFR protein steady state levels by promoting its degradation and thus regulates granulocytic differentiation.
Functions: protein targeting; granulocyte differentiation; regulation of granulocyte differentiation; SCF-dependent proteasomal ubiquitin-dependent protein catabolic process; proteasome-mediated ubiquitin-dependent protein catabolic process
Disease: Fbw7 also interacts with and degrades G-CSFR-T718 (a truncated mutant of G-CSFR found in severe congenital neutropenia/acute myeloid leukemia (SCN/AML patients)) though at a quite slower rate compared to G-CSFR.
